RHEA:36875: (21Z,24Z,27Z,30Z,33Z)-hexatriacontapentaenoyl-CoA + malonyl-CoA + H(+) = 3-oxo-(23Z,26Z,29Z,32Z,35Z)-octatriacontapentaenoyl-CoA + CO2 + CoA

Participants:
- (21Z,24Z,27Z,30Z,33Z)-hexatriacontapentaenoyl-CoA [(21Z,24Z,27Z,30Z,33Z)-hexatriacontapentaenoyl-CoA(4−)]: CHEBI:74262; formula C57H92N7O17P3S, charge -4; SMILES CC/C=C\C/C=C\C/C=C\C/C=C\C/C=C\CCCCCCCCCCCCCCCCCCCC(=O)SCCNC(=O)CCNC(=O)[C@H](O)C(C)(C)COP(=O)([O-])OP(=O)([O-])OC[C@H]1O[C@@H](n2cnc3c(N)ncnc32)[C@H](O)[C@@H]1OP(=O)([O-])[O-]
- malonyl-CoA [malonyl-CoA(5−)]: CHEBI:57384; formula C24H33N7O19P3S, charge -5; SMILES CC(C)(COP(=O)([O-])OP(=O)([O-])OC[C@H]1O[C@@H](n2cnc3c(N)ncnc32)[C@H](O)[C@@H]1OP(=O)([O-])[O-])[C@@H](O)C(=O)NCCC(=O)NCCSC(=O)CC(=O)[O-]
- H(+) [hydron]: CHEBI:15378; formula H, charge 1; SMILES [H+]
- 3-oxo-(23Z,26Z,29Z,32Z,35Z)-octatriacontapentaenoyl-CoA [(23Z,26Z,29Z,32Z,35Z)-3-oxooctatriacontapentaenoyl-CoA(4−)]: CHEBI:74263; formula C59H94N7O18P3S, charge -4; SMILES CC/C=C\C/C=C\C/C=C\C/C=C\C/C=C\CCCCCCCCCCCCCCCCCCCC(=O)CC(=O)SCCNC(=O)CCNC(=O)[C@H](O)C(C)(C)COP(=O)([O-])OP(=O)([O-])OC[C@H]1O[C@@H](n2cnc3c(N)ncnc32)[C@H](O)[C@@H]1OP(=O)([O-])[O-]
- CO2 [carbon dioxide]: CHEBI:16526; formula CO2, charge 0; SMILES O=C=O
- CoA [coenzyme A(4−)]: CHEBI:57287; formula C21H32N7O16P3S, charge -4; SMILES CC(C)(COP(=O)([O-])OP(=O)([O-])OC[C@H]1O[C@@H](n2cnc3c(N)ncnc32)[C@H](O)[C@@H]1OP(=O)([O-])[O-])[C@@H](O)C(=O)NCCC(=O)NCCS
Reaction SMILES (left to right): CC/C=C\C/C=C\C/C=C\C/C=C\C/C=C\CCCCCCCCCCCCCCCCCCCC(=O)SCCNC(=O)CCNC(=O)[C@H](O)C(C)(C)COP(=O)([O-])OP(=O)([O-])OC[C@H]1O[C@@H](N2C=NC3=C2N=CN=C3N)[C@H](O)[C@@H]1OP(=O)([O-])[O-].CC(C)(COP(=O)([O-])OP(=O)([O-])OC[C@H]1O[C@@H](N2C=NC3=C2N=CN=C3N)[C@H](O)[C@@H]1OP(=O)([O-])[O-])[C@@H](O)C(=O)NCCC(=O)NCCSC(=O)CC(=O)[O-].[H+]>>CC/C=C\C/C=C\C/C=C\C/C=C\C/C=C\CCCCCCCCCCCCCCCCCCCC(=O)CC(=O)SCCNC(=O)CCNC(=O)[C@H](O)C(C)(C)COP(=O)([O-])OP(=O)([O-])OC[C@H]1O[C@@H](N2C=NC3=C2N=CN=C3N)[C@H](O)[C@@H]1OP(=O)([O-])[O-].O=C=O.CC(C)(COP(=O)([O-])OP(=O)([O-])OC[C@H]1O[C@@H](N2C=NC3=C2N=CN=C3N)[C@H](O)[C@@H]1OP(=O)([O-])[O-])[C@@H](O)C(=O)NCCC(=O)NCCS
Status: approved, chemically balanced.
Gene Ontology function: GO:0009922 fatty acid elongase activity
Specific form of: a very-long-chain acyl-CoA + malonyl-CoA + H(+) = a very-long-chain 3-oxoacyl-CoA + CO2 + CoA (RHEA:32727)

Enzymes curated in Swiss-Prot (4 proteins, 4 organisms):
- Homo sapiens (Human): ELOVL4, Very long chain fatty acid elongase 4 (Q9GZR5; physiological direction left-to-right; by similarity)
- Macaca fascicularis (Crab-eating macaque) (Cynomolgus monkey): ELOVL4, Very long chain fatty acid elongase 4 (Q95K73; physiological direction left-to-right; by similarity)
- Macaca mulatta (Rhesus macaque): ELOVL4, Very long chain fatty acid elongase 4 (Q3S8M4; physiological direction left-to-right; by similarity)
- Mus musculus (Mouse): Elovl4, Very long chain fatty acid elongase 4 (Q9EQC4; physiological direction left-to-right; curator inference; PMID:18728184)

Literature: PMID:18728184
